glpFK
Bacillus subtilis 168, DBTBS 4.1

Genes
Genes Synonyms Direction Genome position Function COG ID
glpF
+ 1002501..1003325 COG0580G
glpK
+ 1003344..1004834 COG0554C

Operon evidence: Northern blotting (2.4 kb transcript); S1 nuclease mapping of the 3' end
Reference: Holmberg C, et al. (1990), Beijer L, et al. (1993), Holmberg C & Rutberg L (1991), Holmberg C & Rutberg L (1992)
Comments: Readthrough at this terminator leads to a 4.4 kb glpFKD transcript. This terminator also functions as a terminator/anti-terminator for transcription starting from the glpD promoter. S1 nuclease mapping of the 3' mRNA end shows that transcription ends in the TGGTCTCT section just in front of the T-stretch. The antiterminator protein GlpP is thought to allow transcription to proceed, in the presence of glycerol-3-phosphate through the stemloop structure between the glpF promoter and coding sequence.

Promoters

Binding factor Regulation Location Absolute position Binding seq.(cis-element) Experimental evidence
CcpA Negative -37:-19 1002317..1002335 GATTGACACCGCTTTCATG Darbon E, et al. (2002): RG FT
GlpP Positive +13:+35 1002366..1002388 TGTGATGGAGAACTCGGAGACCA Beijer L, et al. (1993): DB NB
SigA Promoter -47:+18 1002307..1002371 GACGGAAAGTGATTGACACCGCTTTCATGCACTGATACAATTGCACTAGGTTAATACATTGTGAT Holmberg C, et al. (1990): PE

Terminator

Terminator sequence Absolute position Position from stop codon Free energy [kcal/mol] Downstream of
GAGGAGAGACCACAGCACCAAAGTGTAAGCATGCACTTTGGCTGTTGTGGTCTCTTTTTCTATTTACCG
     >>>>>>>>>>>>>>>>>>>>>>    <<<<<<<<<<<<<<<<<<<<<<<
1004890..1004938
56..104
-37.5
glpK
CGGAGACCACAGCAGCTCTTTACGGCAAATGTTTATGCACCCGTAAAGCGGTTTGTTGTGGTTTTTTTATTCTCTTCTTCTCTATCATGCTTTTTAATCGTGA
 >>>>>>>>>>>>>>>>>>>>>>>>               <<<<<<<<<<<<<<<<<<<<<<<<<<
1002381..1002445
-944..-880
-30.9
glpF
